# ADGRG5
Organism: Homo sapiens
Protein name: Adhesion G protein-coupled receptor G5

Ligands in cell-cell communication lists:
- FAM3C (Protein FAM3C): listed by CellPhoneDB (via LIANA), LIANA consensus, NicheNet v2
- TNFSF9 (Tumor necrosis factor ligand superfamily member 9): listed by CellPhoneDB (via LIANA), LIANA consensus
- Glycerol: listed by MetaLinksDB; metabolite binding; score 545
- Sulfate: listed by MetaLinksDB; metabolite binding; score 545